Ortholog: putidaredoxin---NAD+ reductase
KEGG ortholog K21570
Symbol: camA
EC: 1.18.1.5

## Reactions catalysed
- Reduced putidaredoxin + (+)-Camphor + Oxygen <=> (+)-exo-5-Hydroxycamphor + Oxidized putidaredoxin + H2O (R03818)
- (-)-Camphor + Reduced putidaredoxin + Oxygen <=> (-)-3-exo-Hydroxycamphor + Oxidized putidaredoxin + H2O (R13092)

## Pathways
- Pinene, camphor and geraniol degradation (map00907)
- Microbial metabolism in diverse environments (map01120)

## Functional classification
- Enzymes > 1. Oxidoreductases > 1.18  Acting on iron-sulfur proteins as donors > 1.18.1  With NAD+ or NADP+ as acceptor > 1.18.1.5  putidaredoxin---NAD+ reductase

## Cross-references
- COG: COG0446

## References
- Peterson JA et al. Putidaredoxin reductase and putidaredoxin. Cloning, sequence determination, and heterologous expression of the proteins. J Biol Chem 265:6066-73 (1990) PMID:2180940
